Organism: Streptococcus uberis (strain ATCC BAA-854 / 0140J)

Member: Glycogen synthase, gene glgA (SUB0664), UniProt B9DRS8, EC 2.4.1.21
  [(1->4)-alpha-D-glucosyl](n) + ADP-alpha-D-glucose = [(1->4)-alpha-D-glucosyl](n+1) + ADP + H(+) [RHEA:18189]
  Function: Synthesizes alpha-1,4-glucan chains using ADP-glucose.
  Evidence for the pathway: by sequence model
Member: Glucose-1-phosphate adenylyltransferase, gene glgC (SUB0662), UniProt B9DRS6, EC 2.7.7.27
  alpha-D-glucose 1-phosphate + ATP + H(+) = ADP-alpha-D-glucose + diphosphate [RHEA:12120]
  Function: Involved in the biosynthesis of ADP-glucose, a building block required for the elongation reactions to produce glycogen. Catalyzes the reaction between ATP and alpha-D-glucose 1-phosphate (G1P) to produce pyrophosphate and ADP-Glc.
  Evidence for the pathway: by sequence model

Pathway: glycogen biosynthesis (glycan biosynthesis) in Streptococcus uberis (strain ATCC BAA-854 / 0140J).
